OptFlux repository model iCyn731: N-Glycan biosynthesis
Organism: an organism that the file does not name
1 reaction and 4 genes.
The model file names no subsystems; reactions are grouped by the subsystem or pathway that their identifiers have in BiGG, VMH, KEGG or MetaCyc, so a group may be only a fragment of its pathway.

1. GDPmannose:dolichyl-phosphate O-beta-D-mannosyltransferase, EC 2.4.1.83
   GDP-mannose + Dolichyl phosphate ⇌ GDP + Dolichyl phosphate D-mannose  (cytosol)
   Genes: Cyan7425_2255 or Cyan7425_3212 or Cyan7425_3213 or Cyan7425_4464

Genes: Cyan7425_2255, Cyan7425_3212, Cyan7425_3213, Cyan7425_4464